Reaction: Chlorides (MNXM727300) + H2O (WATER) = RH (MNXM730255) + hypochlorous acid (MNXM733724)
Not balanced or not checked.

The same reaction in each source database:
- ModelSEED: RH + Hypochlorous acid = H2O + Chlorides

Names: chloride peroxygenase

Source identifiers: ModelSEED rxn40982
MetaNetX MNXR183783
